L-methionine biosynthesis via de novo pathway in Mycobacterium bovis (strain BCG / Pasteur 1173P2)

Class: Amino-acid biosynthesis

Sub-pathway: L-methionine from L-homocysteine (MetE route)
Step 1 of 1: 5-methyltetrahydropteroyltriglutamate--homocysteine methyltransferase, gene metE (BCG_1194c), UniProt A1KHS4, EC 2.1.1.14
  5-methyltetrahydropteroyltri-L-glutamate + L-homocysteine = tetrahydropteroyltri-L-glutamate + L-methionine [RHEA:21196]
  Cofactors: Zn(2+)
  Evidence for the pathway: by sequence model

Sub-pathway: O-acetyl-L-homoserine from L-homoserine
Step 1 of 1: Homoserine O-acetyltransferase, gene metXA (BCG_3411), UniProt A1KP32, EC 2.3.1.31
  L-homoserine + acetyl-CoA = O-acetyl-L-homoserine + CoA [RHEA:13701]
  Location: Cytoplasm
  Function: Transfers an acetyl group from acetyl-CoA to L-homoserine, forming acetyl-L-homoserine.
  Evidence for the pathway: by sequence model
